# Lymphoblasts
Organism: Homo sapiens
Source: Vesiclepedia, tissue

Members (137):
ACAP1, ACHE, ACTA1, ACTA2, ACTB, ACTG1, ACTG2, ACTL6A, ACTR1A, ACTR1B, ACTR2, ANXA1, ANXA11, ANXA2, ANXA4, ANXA5, ANXA6, ANXA7, ARPC1B, ARPC2, CAND1, CAP1, CAPZA1, CAPZA2, CAPZB, CCT2, CCT3, CCT4, CCT5, CCT6A, CCT7, CCT8, CD63, CD81, CDK1, CLTA, CLTC, CLTCL1, COPA, COPB1, COPB2, COPE, CORO1A, CSK, DNM2, DYNC1H1, ERP44, EZR, FAT1, FEN1
FERMT3, FLNA, FN1, G3BP1, GDI1, GDI2, GNAS, GNB1, GNB2, GNB4, GRK2, GSN, HLA-A, HSP90AA1, HSP90AB1, HSPA8, HSPB1, ICAM1, IGF2R, IGFALS, IGSF8, ITGA4, KIF5B, LAMP2, LCK, M6PR, MAPK1, MFGE8, MSN, MYH10, MYH11, MYH9, PAFAH1B1, PARVG, PDCD6IP, PPP2CB, PSMA1, PSME3, PSMF1, PSMG1, PTK7, RAB14, RAB7A, RACK1, RAN, RGN, RPS27A, SDCBP, SEPTIN2, SEPTIN6
SEPTIN7, SEPTIN9, SGTA, SLC3A2, STX12, TBCB, TCP1, TFRC, THBS1, TLN1, TM9SF4, TOLLIP, TSG101, TSPAN7, TUBA1A, TUBA1C, TUBA4A, TUBA8, TUBB, TUBB1, TUBB2A, TUBB3, TUBB4A, TUBB4B, TUBG1, TUBGCP2, TUBGCP3, UBA1, UBA52, UBB, UBC, USP5, VASP, VCP, VIM, YWHAB, YWHAE